# References for The MrdA/MrdB Complex for Synthesis and Positioning of Peptidoglycan (MrdAB) Family (TC 8.A.254)

Nygaard, R., C.L.B. Graham, M. Belcher Dufrisne, J.D. Colburn, J. Pepe, M.A. Hydorn, S. Corradi, C.M. Brown, K.U. Ashraf, O.N. Vickery, N.S. Briggs, J.J. Deering, B. Kloss, B. Botta, O.B. Clarke, L. Columbus, J. Dworkin, P.J. Stansfeld, D.I. Roper, and F. Mancia. (2023). Structural basis of peptidoglycan synthesis by E. coli RodA-PBP2 complex. Nat Commun 14: 5151.